MNXR164579: reaction in the MetaNetX namespace

Reaction: 2 3-hydroxypropanal (MNXM1526) = 3-hydroxypropanal dimer (MNXM819202)
Mass and charge balanced.
Compounds:
- 3-hydroxypropanal (MNXM1526; chebi:17871), C3H6O2, charge 0, SMILES O=CCCO
- 3-hydroxypropanal dimer (MNXM819202; metacycM:CPD-21702), C6H12O4, charge 0, SMILES OCCC1OCCC(O)O1

The same reaction in each source database:
- MetaCyc RXN-20077: 2 3-hydroxypropanal => 3-hydroxypropanal dimer
